The Small Integral Membrane Protein (SIMP) Family (TC 1.A.113)
============================================================

Transporter Classification Database family. Class 1: Channels/Pores; subclass 1.A: α-Type Channels. Superfamily: Phospholemman/SIMP/Viroporin (PSV) Superfamily.

The Small Integral Membrane Protein (SIMP) Family Members of the Small Integral Membrane Protein (SIMP) Family usually have just one TMS, but one of them (TC# 1.A.113.1.3) has two TMSs due to an internal duplication. They may be homologous to proteins of the same sizes and topologies as the members of families 1.A.50, 1.A.95 and 1.A.100.